CTP biosynthesis via de novo pathway in Xenopus laevis (African clawed frog)

Class: Pyrimidine metabolism

Sub-pathway: CTP from UDP
Step 2 of 2: CTP synthase 1-A, gene ctps1-a, UniProt Q5XHA8, EC 6.3.4.2, 3.5.1.-
  UTP + L-glutamine + ATP + H2O => CTP + L-glutamate + ADP + phosphate + 2 H(+) [RHEA:26426]
  L-glutamine + H2O => L-glutamate + NH4(+) [RHEA:15889]
  UTP + NH4(+) + ATP => CTP + ADP + phosphate + 2 H(+) [RHEA:16597]
  L-asparaginyl-[protein] + H2O => L-aspartyl-[protein] + NH4(+) [RHEA:57416]
  Regulation: GTP is an allosteric activator. In contrast to CTPS2, only weakly inhibited by CTP; CTP synthase activity at higher CTP concentrations is consistent with its critical role in expanding nucleotide pools in proliferating cells. Specifically inhibited by small compound R80.
  Location: Cytoplasm, cytosol. Nucleus. Chromosome
  Function: Cytidine triphosphate synthase involved in the de novo synthesis of CTP, a precursor of DNA, RNA and phospholipids. Catalyzes the ATP-dependent amination of UTP to CTP with either L-glutamine or ammonia as a source of nitrogen. CTPS1 CTP synthase activity plays a crucial role in the proliferation of activated lymphocytes and immunity; additional CTP being required to meet increased demand for DNA, RNA and lipid membrane biosynthesis in proliferating lymphocytes. In addition to CTP synthase activity, also acts as a protein deamidase that catalyzes the side chain deamidation of specific asparagine residues of proteins to aspartate (By similarity). Acts as a negative regulator of innate immunity by mediating deamidation of IRF3, preventing IRF3 from binding DNA (By similarity). Facilitates chromatin relaxation in response to DNA damage by mediating deamidation of 'Asn-76' and 'Asn-77' of histone H1, thereby promoting subsequent acetylation of histone H1 at 'Lys-75' (H1K75ac), increasing chromatin accessibility to facilitate the recruitment of DNA repair proteins (By similarity).
  Evidence for the pathway: by similarity
Step 2 of 2: CTP synthase 1-B, gene ctps1-b, UniProt Q7ZXP9, EC 6.3.4.2, 3.5.1.-
  UTP + L-glutamine + ATP + H2O => CTP + L-glutamate + ADP + phosphate + 2 H(+) [RHEA:26426]
  L-glutamine + H2O => L-glutamate + NH4(+) [RHEA:15889]
  UTP + NH4(+) + ATP => CTP + ADP + phosphate + 2 H(+) [RHEA:16597]
  L-asparaginyl-[protein] + H2O => L-aspartyl-[protein] + NH4(+) [RHEA:57416]
  Regulation: GTP is an allosteric activator. In contrast to CTPS2, only weakly inhibited by CTP; CTP synthase activity at higher CTP concentrations is consistent with its critical role in expanding nucleotide pools in proliferating cells. Specifically inhibited by small compound R80.
  Location: Cytoplasm, cytosol. Nucleus. Chromosome
  Evidence for the pathway: by similarity
Step 2 of 2: CTP synthase 2, gene ctps2, UniProt Q6GME1, EC 6.3.4.2
  UTP + L-glutamine + ATP + H2O => CTP + L-glutamate + ADP + phosphate + 2 H(+) [RHEA:26426]
  L-glutamine + H2O => L-glutamate + NH4(+) [RHEA:15889]
  UTP + NH4(+) + ATP => CTP + ADP + phosphate + 2 H(+) [RHEA:16597]
  Regulation: GTP is an allosteric activator. Strongly inhibited by CTP as part of feedback inhibition loop.
  Location: Cytoplasm, cytosol. Nucleus
  Evidence for the pathway: by similarity
